MNXR131005: reaction in the MetaNetX namespace

Reaction: His-Phe = L-Histidyl-D-phenylalanine
Not balanced or not checked.
Compounds:
- His-Phe (MNXM1366715; chebi:141438), C15H18N4O3, charge 0, SMILES N[C@@H](CC1=CNC=N1)C(=O)N[C@@H](CC1=CC=CC=C1)C(=O)O
- L-Histidyl-D-phenylalanine (MNXM168130; sabiorkM:27299)
EC numbers: 5.1.1

The same reaction in each source database:
- SABIO-RK 12013: L-Histidyl-L-phenylalanine = L-Histidyl-D-phenylalanine
